A biosynthetic gene cluster
Organism: Streptomyces caniferus (NCBI taxon 285557)
Biosynthetic class: NRPS, Type I
Locus: LT990689.1
Annotation: completeness unknown, quality questionable.

Genes, in cluster order
ctg1_orf1 (194 aa, + strand). predicted role: regulatory
ctg1_orf2 (56 aa, + strand)
ctg1_orf3 (1462 aa, + strand)
ctg1_orf4 (119 aa, + strand)
ctg1_orf5 (242 aa, + strand)
ctg1_orf6 (105 aa, + strand)
ctg1_orf7 (100 aa, + strand)
ctg1_orf8 (289 aa, + strand). predicted role: regulatory
ctg1_orf9 (408 aa, + strand). predicted role: biosynthetic, additional
ctg1_orf10 (301 aa, + strand)
ctg1_orf11 (96 aa, + strand)
ctg1_orf12 (286 aa, + strand). predicted role: biosynthetic, additional; domain order Thioesterase
ctg1_orf13 (218 aa, + strand)
ctg1_orf14 (105 aa, + strand)
ctg1_orf15 (2093 aa, + strand). predicted role: biosynthetic; domain order ACP - PKS_KS(Hybrid-KS) - PKS_AT - PKS_AT - PKS_KR - ACP
ctg1_orf16 (1853 aa, + strand). predicted role: biosynthetic; domain order PKS_KS(Hybrid-KS) - PKS_AT - PKS_DH - PKS_KR - PCP
ctg1_orf17 (1062 aa, + strand). predicted role: biosynthetic; domain order NRPS-COM_Nterm - Condensation_DCL - AMP-binding - PCP
ctg1_orf18 (254 aa, + strand). predicted role: biosynthetic, additional; domain order Thioesterase
ctg1_orf19 (72 aa, + strand). predicted role: biosynthetic, additional
ctg1_orf20 (329 aa, + strand). predicted role: biosynthetic, additional
ctg1_orf21 (778 aa, + strand). predicted role: regulatory
ctg1_orf22 (242 aa, + strand)
ctg1_orf23 (14 aa, + strand)
ctg1_orf24 (321 aa, + strand)
ctg1_orf25 (150 aa, + strand)
ctg1_orf26 (123 aa, + strand)
ctg1_orf27 (318 aa, + strand)
ctg1_orf28 (191 aa, + strand)
ctg1_orf29 (374 aa, + strand)
ctg1_orf30 (270 aa, + strand)
ctg1_orf31 (357 aa, + strand)
ctg1_orf32 (338 aa, + strand)
ctg1_orf33 (311 aa, + strand)
ctg1_orf34 (259 aa, + strand)
ctg1_orf35 (126 aa, + strand)
ctg1_orf36 (276 aa, + strand)
ctg1_orf37 (220 aa, + strand)

References: PMID 30065171

This cluster makes jomthonic acid A, jomthonic acid B, jomthonic acid C (MIBiG BGC0001457).

Compounds
jomthonic acid A: C22H29NO5, 387.2046 Da; SMILES C\C=C(/C)\C=C\C(=O)N[C@@H]([C@H](C)C1=CC=CC=C1)C(=O)O[C@H](C)[C@@H](C)C(O)=O; database ids npatlas:NPA010628
jomthonic acid B: C21H27NO5, 373.1889 Da; SMILES C/C=C/C=C/C(=O)N[C@@H]([C@H](C)C1=CC=CC=C1)C(=O)O[C@H](C)[C@@H](C)C(=O)O; database ids pubchem:101885532
jomthonic acid C: C21H27NO5, 373.1889 Da; SMILES C/C=C(\C)/C=C/C(=O)N[C@@H]([C@H](C)C1=CC=CC=C1)C(=O)O[C@H](C)CC(=O)O; database ids pubchem:101885533